Pathway figure: Gut-brain axis for the actions of glucagon-like peptide-1
Paper: Gut-brain connection: The neuroprotective effects of the anti-diabetic drug liraglutide. Emanuel Monteiro Candeias, et al. World J Diabetes. 2015 Jun 25;6(6):807-827. PMC4478577, F1
Possible Homo sapiens genes, matched automatically to the figure's text: MEA1, NTS, GRP, DPP4

Caption: The gut-brain axis for the actions of glucagon-like peptide-1. After a meal ingestion, gastrointestinal (GI) tract is rapidly stimulated and glucagon-like peptide-1 (GLP-1) is secreted in the gut lumen by enteroendocrine L-cells. Besides the direct interaction of nutrients with L-cells, neural (acetylcholine) and endocrine (gastrin-releasing peptide, somatostatin and leptin) mechanisms are also involved in the control of GLP-1 secretion after food intake. Bioactive GLP-1 diffuses into the capillaries, immediately beginning to be degraded by dipeptidyl peptidase-4, so that more than 50% of the hormone is inactivated before reaching the portal circulation. In the liver, a further large amount is truncated, thus only 10% of the secreted GLP-1 leaves the liver and enters the systemic circulation and may reach the pancreas, the brain and other tissues via the endocrine pathway. However, the passage of GLP-1 through the hepatoportal vein activates vagal afferents nerves that initiate a neural signal towards the brain. In the central nervous system, the metabolic information is received by the solitary tract nucleus and the AP in the brainstem, which synthesize and project the GLP-1 to the hypothalamus. The GLP-1 receptor signaling is involved in the central control of energy homeostasis and food intake, and several autonomous functions, such as glucose-dependent stimulation of insulin secretion and inhibition of glucagon secretion in the pancreas, cardiovascular effects, regulation of gastric emptying and of endogenous glucose production in liver and glucose uptake and storage in muscle and adipose tissue. GRP: Gastrin-releasing peptide; Ach: Acetylcholine; SS: Somatostatin; DPP-4: Dipeptidyl peptidase-4; AP: Area postrema.
